Published model iRS1563: Drug metabolism - cytochrome P450
Organism: Zea mays
5 reactions and 2 genes.
The model file names no subsystems; reactions are grouped by the subsystem or pathway that their identifiers have in BiGG, VMH, KEGG or MetaCyc, so a group may be only a fragment of its pathway.

- NADPH + Oxygen + Tamoxifen => H2O + NADP+ + Tamoxifen N-oxide in the cytoplasm. tamoxifen,NADPH:oxygen oxidoreductase (N-oxide-forming), encoded by GRMZM2G042269.
- Glutathione + Aldophosphamide => H2O + 4-Glutathionyl cyclophosphamide in the cytoplasm. 4-glutathionyl cyclophosphamide hydrolase, no gene assigned.
- NADH + H+ + Aldophosphamide => NAD+ + Alcophosphamide in the cytoplasm. alcophosphamide:NAD+ oxidoreductase, encoded by LOC100285945 [GRMZM2G132903] and LOC100285945 [GRMZM2G132903].
- NAD+ + 2-Phenyl-1,3-propanediol monocarbamate => NADH + H+ + 3-Carbamoyl-2-phenylpropionaldehyde in the cytoplasm. 2-phenyl-1,3-propanediol monocarbamate:NAD+ oxidoreductase, no gene assigned.
- NAD+ + 4-Hydroxy-5-phenyltetrahydro-1,3-oxazin-2-one => NADH + H+ + 5-Phenyl-1,3-oxazinane-2,4-dione in the cytoplasm. 4-hydroxy-5-phenyltetrahydro-1,3-oxazin-2-one:NAD+ oxidoreductase, encoded by LOC100285945 [GRMZM2G132903] and LOC100285945 [GRMZM2G132903].

Genes: GRMZM2G042269, LOC100285945